Removal of aminoterminal propeptides from gamma-carboxylated proteins
Signed pathway graph from Reactome. Organism: Homo sapiens.

FURIN activates or gives rise to (+) UniProt:Q14393 GAS6 subunit 31 38 31-38; F7; F2; F9; PROS1; PROZ
PROZ activates or gives rise to (+) PROZ
PROS1 activates or gives rise to (+) PROS1
F9 activates or gives rise to (+) F9
F2 activates or gives rise to (+) F2
F7 activates or gives rise to (+) F7
UniProt:Q14393 GAS6 subunit 31 691 31-691 activates or gives rise to (+) UniProt:Q14393 GAS6 subunit 39 691 39-691; UniProt:Q14393 GAS6 subunit 31 38 31-38
factor X is a complex of FURIN, pro-factor X
F10 is released or formed from pro-factor X
protein C is a complex of FURIN, pro-protein C
PROC is released or formed from pro-protein C

Genes (9): F10, F2, F7, F9, FURIN, GAS6, PROC, PROS1, PROZ